# Photoreceptors
Organism: Homo sapiens
Source: UniProt tissue, tissue

Members (3):
1. CCDC66, RGS9, SSBP1